suberic acid (Homo sapiens): relations recorded in Recon X
Pathway Commons derived these pairs by rule from the database's reactions. Any PMIDs belong to those reactions, and may not test the pair.

suberic acid is used to produce adenosine 5'-monophosphate.
suberic acid reacts with coenzyme A(4-).